Organism: Homo sapiens

Regulation collected from pathway and interaction resources:
AR (Androgen receptor) regulates transcription of [this gene product] [HTRIdb; PMID 20610535]

Intercellular roles and location: intracellular, transmembrane, transmembrane predicted

Target: CFAP61
Identifier: Q8NHU2
Protein name: Cilia- and flagella-associated protein 61